Relations of Homo sapiens HAND2-AS1 in Comparative Toxicogenomics Database, through Pathway Commons

HAND2-AS1 is affected by 17beta-estradiol [PMID 20660070]; aflatoxin B1 [PMID 27153756, 30157460]; all-trans-retinoic acid [PMID 21934132]; cadmium dichloride [PMID 26472689]; doxorubicin [PMID 29803840]; progesterone [PMID 20660070, 20864642, 21795739]; propofol [PMID 35238236]; silicon dioxide [PMID 23806026].